Decreased fibrinolysis and activated bradykinin system leading to hyperinflammation
Adverse outcome pathway 392, AOP-Wiki. Short name: Dysregulated fibrinolysis/bradykinin leading to hyperinflammation
OECD status: Under Development

Abstract:
This AOP describes a sequence of molecular, cellular and tissue events associated with immune response, and leading to an uncontrolled, self-perpetuating inflammatory response referred to as hyperinflammation. The AOP is developed with the intent to clarify the complex inflammatory processes associated with the ongoing COVID-19 pandemic caused by the coronavirus SARS-CoV-2. In the broader context, this AOP is applicable to other fields of research including toxicology, with a specific focus on the toxicity and inflammatory elements of nanomaterials. AOP 392 is referred to as a “hub” AOP since it is hypothesized to describe and connect the process of hyperinflammation to other related AOPs, including organ, individual, population, or community-focused AOPs. Such AOPs can include the COVID-19 associated AOPs currently in development (e.g. AOPs 319 and 320) or previously established AOPs (e.g. AOP 173 and 302). In addition, the AOP may be used as a basis for development of new AOPs fit for specific purposes, including e.g. connection to MIEs relevant for SARS-CoV-2 such as the ACE2 binding KE, which leads to the imbalanced fibrinolysis/bradykinin activation MIEs (AOP392).
Fibrinolysis (MIE) is the breakdown of fibrin in blood clots which prevents blood clots from growing too large, and hypo-fibrinolysis occurs when the fibrinolysis process becomes impaired. High levels of the SERPINE1 inhibitor and dysregulation of the uPA/uPAR system found in COVID-19 patients are the main weights of evidence found in support of hypo-fibrinolysis(KE1866). Bradykinin is a peptide that plays an important role in blood pressure regulation and inflammation. Activation of the bradykinin system, causing a bradykinin upregulation, is seen in BAL samples of COVID-19 patients, as well as evidence of B1 and B2 receptor binding in COVID-19 patients(KE1867). Decrease of fibrinolysis and bradykinin upregulation causes inflammation, which evolves into hyperinflammation, an uncontrolled and self-perpetuating inflammatory process that results in tissue damage. Further exploration of how inflammation becomes uncontrolled and evolves into hyperinflammation is needed. There are high serum levels of pro-inflammatory cytokines such as IL-6, CXCL8, and TNF, indicating inflammation (KE1496 and 1497) as well as evidence of high D-dimer, CRP, neutrophil, and a lack of lymphocytes, all evidence of hyperinflammation(AO 1868).
The WoE involving nanomaterials, the other stressor associated with the AOP, is that certain nanomaterials directly interact with coagulation factor XII (FXII). Several proteins of the coagulation system, including fibrinogen and kallikrein, bind to TiO2 and α-Fe2O3 nanoparticles (NPs), and induce clot formation triggered by FXII. This leads to fibrinolysis decrease (KE1866). Nanomaterial activation of FXII also activates the bradykinin system and generates increased bradykinin (KE1867). When proteins of the coagulation system bind to TiO2 and α-Fe2O3 NPs, it causes the release of proinflammatory cytokines, leading to inflammation (KE1496 and 1497), and eventually leading to hyperinflammation (AO1868).
COVID-19 has been a global pandemic that the world has faced for over a year, making this AOP relevant to the understanding of the disease. The other applicability of the AOP is through nanomaterials, including examples such as TiO2, which can promote activation of this AOP in the same mechanism. Nanoparticles such as TiO2 are included in many essential items of day to day life, including food and drug treatments, making this AOP applicable to the future of human health.

Events in order:
1. Molecular initiating event: Fibrinolysis, decreased [molecular level]
2. Molecular initiating event: Bradykinin system, hyperactivated [molecular level]
3. Key event: Increased, secretion of proinflammatory mediators [cellular level]
4. Key event: Increased, recruitment of inflammatory cells [tissue level]
5. Adverse outcome: Hyperinflammation [tissue level]

Causal links:
- Fibrinolysis, decreased leads to Bradykinin system, hyperactivated (adjacent)
- Increased, secretion of proinflammatory mediators leads to Increased, recruitment of inflammatory cells (adjacent)
- Bradykinin system, hyperactivated leads to Fibrinolysis, decreased (adjacent)
- Bradykinin system, hyperactivated leads to Increased, secretion of proinflammatory mediators (adjacent)
- Increased, recruitment of inflammatory cells leads to Hyperinflammation (adjacent)
- Fibrinolysis, decreased leads to Increased, secretion of proinflammatory mediators (non-adjacent)
- Bradykinin system, hyperactivated leads to Hyperinflammation (non-adjacent)

Prototypical stressors: Sars-CoV-2; nanoparticles; nanomaterials; Titanium dioxide nanoparticles; Iron nanoparticles

Taxa (evidence): humans (high)

Background:
AOP 392 is developed as a part of the CIAO project, Modelling the Pathogenesis of COVID-19 Using the Adverse Outcome Pathway (AOP). The overall goal was to organize, consolidate, and understand the vast amount of data that is constantly evolving as a result of the COVID-19 pandemic and identify knowledge gaps that may be missing using the AOP framework. Many AOPs were developed as a part of the CIAO project, each AOP focusing on a specific element of the SARS-COV-2 virus responses in humans. AOP392 focuses on the inflammatory responses.
AOP 392 covers a set of events that act in concert towards perturbing inflammation. Hypo-fibrinolysis represents the first event (KE1866), in which interaction with SARS-COV-2 or nanomaterials causes decreased fibrinolytic response. The activation of the bradykinin system(KE1867) (MIE2), also instigated by SARS-COV-2 or nanomaterial stressors, can overactivate the bradykinin system and increases bradykinin production. As a result of hypo-fibrinolysis (KE1866), and bradykinin activation (KE1867), there is an increase in pro-inflammatory mediators secretion (KE1496), which signals the recruitment of pro-inflammatory cells into the lungs (KE1497). This KE process represents the changes occurring in inflammation. The increase in pro-inflammatory cells levels lead to a higher neutrophil to lymphocyte ratio, increased CRP, and high D-dimer and ferritin levels, all hallmarks of a hyperinflammatory state (KE1868). Hyperinflammation plays a critical role in driving the severity of the COVID-19 disease. Further exploration of the inflammation to hyperinflammation process is needed.

Evidence for chemical initiation (Fibrinolysis, decreased):
SARS-COV
SERPINE1 is inactivated causing an imbalance between fibrinolysis and coagulation (urokinase pathway). Also genes associated with the induction of a procoagulant state (thrombin, F7a, F11a, F12a, PLAU, PLAUR, tissue factor F2R) and other fibrinolysin pathway components were altered by infection
nanoparticles
Several proteins of the coagulation system, including fibrinogen, HMWK, kallikrein, F12, F11, and C1-INH bind to TiO2 NPs, and induce clot formation triggered specifically by F12, as well as release of pro-inflammatory cytokines and chemokines (IL-8 [CXCL8], MIP-1α [CCL3], MIP-1β [CCL4] and MCP-1 [CCL2]).
SARS-COV-2
SERPING1 is downregulated in severe COVID-19 BAL samples lifting the suppression of F12

Evidence for chemical initiation (Bradykinin system, hyperactivated):
SARS-CoV-2
Directly, the BK precursor kininogen as well as several kallikreins are up-regulated in COVID-19 patient bronchial alveolar lavage (BAL) samples.
Indirectly, SARS-COV-2 affects the Renin-angiotensin system by downregulating ACE2. With ACE2 unable to inactivates DABK and Lys-des-Arg9-BK enzymes, an activation of the bradykinin system would be triggered. SARS-COV-2 also highly downregulates the SERPING1 gene, which encodes for the C1-inhibitor, leading to increased bradykinin production.
Nanomaterials
Ag, TiO2, and Fe2O3 nanoparticles directly interact with F12 and activate the bradykinin system.